Zhang2007 - Mechanism of DNA damage response (Model1) (BioModels MODEL2107080001)

Organism: Homo sapiens
Publication: PMID 17245126
Annotated as: PW:0000718, PW:0001360

Its a mechanistic model explaining the impact of p53 om apoptosis decision. This model represents schema 1 of manuscript.

Compartments: cyt (size 1) GO:0005829; nuc (size 1) GO:0005634

Species
- p53: in nuc; initial 0.186; UniProt P04637 TP53
- MDM2cyt: in cyt; initial 0.158; UniProt Q00987 MDM2
- MDM2nuc: in nuc; initial 0.647; UniProt Q00987 MDM2
- DNAdamage: in nuc; initial 0; fixed; NCIT:C16507

Reactions
1. p53 production: (nothing) => p53
   modifier: MDM2cyt (raises the rate)
   rate = p53_production_0(ks53, MDM2cyt, n, Js53, ks53_)
2. p53 degradation: p53 => (nothing)
   rate = nuc * kd53_0 * p53
3. MDM2cyt production: (nothing) => MDM2cyt
   modifier: p53 (raises the rate)
   rate = mdm2_production(ks2, p53, m, Js2, ks2_)
4. MDM2cyt translocation: MDM2cyt <=> MDM2nuc
   rate = kin * MDM2cyt - kout * MDM2nuc
5. MDM2cyt degradation: MDM2cyt => (nothing)
   rate = cyt * kd2_ * MDM2cyt
6. MDM2nuc degradation: MDM2nuc => (nothing)
   rate = nuc * kd2_0 * MDM2nuc

Rules and equations
- u = MDM2nuc
- r = J2 / p53
- v = Q
- q = J1 / p53
- G_u_v_q_r = 2 * u * r / (v - u + v * q + u * r + ((v - u + v * q + u * r)^2 - 4 * u * r * (v - u))^0.5)
- kd53_0 = kd53 + kd53_ * G_u_v_q_r
- xyz = MAX(0, Dam0 - krepair * (time - Tdam))
- x = time - ModelValue_27
- heav_x = {0 if x < 0; otherwise {1 if x > 0; otherwise 0}}
- DNAdamage = heav_x * xyz
- kd2_0 = kd2 * (1 + DNAdamage)

Functions
- MAX(a, b) = {a if a >= b; otherwise b}
- p53_production_0(Ks53, MDM2cyt, n, Js53, Ks54) = Ks53 + Ks54 * MDM2cyt^n / (Js53^n + MDM2cyt^n)
- mdm2_production(ks2, p53, m, Js2, ks21) = ks2 + ks21 * p53^m / (Js2^m + p53^m)

Parameters
ks53 (ks53') = 0.6; Js53 = 0.45; kd53 (kd53') = 0.27; n = 4; kin = 0.41; kout = 0.05; kd2 (kd2') = 0.05; ks2 (ks2') = 0.15; Js2 = 0.92; m = 4; Q = 0.83; J1 = 0.1
J2 = 0.1; krepair = 0.08; ks53_ (ks53'') = 2.56; kd53_ (kd53'') = 8.25; ks2_ (ks2'') = 4.23; kd2_ (kd2'') = 0.79; dd = 2; Tdam = 50; Dam0 = 2; ModelValue_27 (Initial for Tdam) = 50

Initial assignments
- ModelValue_27 = Tdam